IFT57 (intraflagellar transport 57 homolog (Chlamydomonas))
Signalling relations curated in SPIKE. Organism: Homo sapiens.

- Upstream: HIP1 regulates (effect not stated) IFT57. Extracted automatically from Kegg XML filespath:hsa05040
- Interacts with: BLOC1S2 (Y2H) [PMID 18188704]; GSTK1 (Y2H) [PMID 16169070, 17145710]